# PYGM (glycogen phosphorylase, muscle associated)

Organism: Oryctolagus cuniculus
Source: PhosphoSitePlus regulatory sites

Modified sites with a known effect (1):
- S15 phosphorylation: QEKRKQIsVRGLAGV | function: enzymatic activity, induced | PMID 270711; 5442160

Protein type: Carbohydrate Metabolism - starch and sucrose; EC 2.4.1.1; Endoplasmic reticulum; Phosphorylase; Transferase
UniProt: P00489
